Pathway figure: Promising Role of TGFB Pathway in Response to Regorafenib in Metastatic Colorectal Cancer: A Case Report
Paper: A Promising Role of TGF-β Pathway in Response to Regorafenib in Metastatic Colorectal Cancer: A Case Report. Simona De Summa, et al. Medicina (Kaunas). 2021 Nov;57(11):1241. PMC8619854, F3
Automatic matches of the figure's words to Homo sapiens gene names (unchecked): FAS, FYN, TGFBR1

Caption: Interaction networks of the alterations detected in (A) long survival samples and (B) in short survival samples. In , significantly enriched terms are shown according to the sub-network color scale. PPI network was built up also for the short responder case (B) and functionally enriched ().
